Organism: Homo sapiens
Source: Almen2009, classes

Members (3):
RHAG, RHCE, RHCG

Category: Other;SLC;SLC42(Rh)